Glycerol degradation via glycerol kinase pathway in Stenotrophomonas maltophilia (strain K279a)

Class: Polyol metabolism

Sub-pathway: sn-glycerol 3-phosphate from glycerol
Step 1 of 1: Glycerol kinase, gene glpK (Smlt4125), UniProt B2FI02, EC 2.7.1.30
  glycerol + ATP = sn-glycerol 3-phosphate + ADP + H(+) [RHEA:21644]
  Regulation: Inhibited by fructose 1,6-bisphosphate (FBP).
  Function: Key enzyme in the regulation of glycerol uptake and metabolism. Catalyzes the phosphorylation of glycerol to yield sn-glycerol 3-phosphate.
  Evidence for the pathway: by sequence model
